zymosterol biosynthesis

Organism: Homo sapiens
Source: HumanCyc (Pathway Commons 12) PWY-6074

zymosterol is an intermediate in the biosynthesis of cholesterol, a major component in human membranes. In the first part of this pathway, starting at lanosterol, a sequence of two enzymatic reactions, involving yhr007c-monomer, and ynl280c-monomer, converts this tetracyclic triterpenoid to the sterol intermediate 44-dimethyl-824-cholestadienol. In the second part of the pathway, a set of three enzymes removes two methyl groups from the A ring of 44-dimethyl-824-cholestadienol, resulting in formation of zymosterol. The demthylation sequence starts with ygr060w-monomer. This enzyme acts in three steps - it first adds a hydroxyl group to the methyl carbon, converting it to a hydroxylmethyl group. It continues by oxidation of the hydroxyl moiety resulting in a formyl group, and ends with the addition of a second hydroxyl group, generating a carboxyl group. This carboxyl is then removed by the second enzyme, ygl001c-monomer. In the process of decarboxylation, a hydroxyl group attached to another carbon of the sterol ring is oxidized to a keto group, and in order to complete this cycle, the third enzyme, ylr100w-monomer, restores it back to the initial hydroxyl group. When the first cycle is complete, 44-dimethyl-824-cholestadienol has been converted to 4-methyl-824-cholestadienol, which is the substrate for a second round of activity. When the second cycle is complete, 4-methyl-824-cholestadienol has been converted to zymosterol.
PMID: 8561481

Steps in order:

Step 1: lanosterol + 3 NADPH + 3 oxygen + 2 H+ → 14-demethyllanosterol + formate + 3 NADP+ + 4 H2O
Reaction: lanosterol + 3 O2 + 2 H+ + 3 NADPH -> 14-demethyllanosterol + formate + 4 H2O + 3 NADP+
Takes place in: cytosol
Catalyst: CYPL1 (CYP51A1) [endoplasmic reticulum] (EC 1.14.13.70)
PMID: 2043135
Leads to: step 2

Step 2: 14-demethyllanosterol + NADPH + H+ → 4,4-dimethylzymosterol + NADP+
Reaction: NADPH + 14-demethyllanosterol + H+ -> NADP+ + 4,4-dimethylzymosterol
Takes place in: cytosol
Catalyst: Delta(14)-sterol reductase (TM7SF2) [plasma membrane] | LMN2R (LBR) [nuclear inner membrane]; inhibited by 2,6-dimethyl-4-tridecyl-morpholine; inhibited by 2,6-dimethyl-4-tridecyl-morpholine; inhibited by cis-fenpropimorph; inhibited by cis-fenpropimorph (EC 1.3.1.70)
Cultured skin fibroblasts from a patient with HEM/Greenberg skeletal dysplasis had elevated levels of cholesta-8,14-dien-3β-ol, suggesting accumulation of this sterol ring dien and deficiency of Δ14-sterol reductase activity. Genetic analysis showed a mutation in the LBR gene, encoding the lamin B receptor, that resulted in a truncated protein. Functional complementation of the defect by transfection with control LBR cDNA was demonstrated (PMID 12618959). In addition, a human lamin B receptor cDNA complemented Δ14-sterol reductase deficient yeast strains that were defective in the yeast ERG24 gene product. Micromolar concentrations of fenpropimorph and tridemorph, inhibitors of sterol biosynthesis, inhibited the expressed activity (PMID 9630650).
Where:
  4,4-dimethylzymosterol = 14-demethyllanosterol
  cis-fenpropimorph = fenpropimorph
PMID: 9630650, 12618959
Leads to: step 3

Step 3: 4,4-dimethylzymosterol + NAD(P)H + oxygen + H+ → 4alpha-hydroxymethyl-4beta-methyl-5alpha-cholesta-8,24-dien-3beta-ol + NAD(P)+ + H2O
Reaction: NAD(P)H + O2 + H+ + 4,4-dimethylzymosterol -> 4alpha-hydroxymethyl-4beta-methyl-5alpha-cholesta-8,24-dien-3beta-ol + H2O + NAD(P)+
Takes place in: cytosol
Catalyst: C-4 methyl sterol oxidase (MSMO1) [plasma membrane]
This reaction involves formation of an alcohol intermediate from the first C4 methyl group. It has been shown for the enzyme from rat liver (PMID 240818).
Where:
  4alpha-hydroxymethyl-4beta-methyl-5alpha-cholesta-8,24-dien-3beta-ol = 4alpha-hydroxymethyl-4beta-methylzymosterol
PMID: 240818, 12668600, 8663358
Leads to: step 4

Step 4: 4alpha-hydroxymethyl-4beta-methyl-5alpha-cholesta-8,24-dien-3beta-ol + NAD(P)H + oxygen + H+ → 4alpha-formyl-4beta-methyl-5alpha-cholesta-8,24-dien-3beta-ol + NAD(P)+ + 2 H2O
Reaction: 4alpha-hydroxymethyl-4beta-methyl-5alpha-cholesta-8,24-dien-3beta-ol + O2 + H+ + NAD(P)H -> 2 H2O + NAD(P)+ + 4alpha-formyl-4beta-methyl-5alpha-cholesta-8,24-dien-3beta-ol
Takes place in: cytosol
Catalyst: C-4 methyl sterol oxidase (MSMO1) [plasma membrane]
This reaction involves conversion of the alcohol intermediate of the first C4 methyl group to an aldehyde intermediate. It has been shown for the enzyme from rat liver (PMID 240818).
Where:
  4alpha-formyl-4beta-methyl-5alpha-cholesta-8,24-dien-3beta-ol = 4beta-methylzymosterol-4-carbaldehyde
PMID: 240818, 12668600, 8663358
Leads to: step 5

Step 5: 4alpha-formyl-4beta-methyl-5alpha-cholesta-8,24-dien-3beta-ol + NAD(P)H + oxygen → 4alpha-carboxy-4beta-methyl-5alpha-cholesta-8,24-dien-3beta-ol + NAD(P)+ + H2O
Reaction: NAD(P)H + O2 + 4alpha-formyl-4beta-methyl-5alpha-cholesta-8,24-dien-3beta-ol -> 4alpha-carboxy-4beta-methyl-5alpha-cholesta-8,24-dien-3beta-ol + H2O + NAD(P)+
Takes place in: cytosol
Catalyst: C-4 methyl sterol oxidase (MSMO1) [plasma membrane]
This reaction involves conversion of the aldehyde intermediate of the first C4 methyl group to a carboxylate intermediate. It has been shown for the enzyme from rat liver (PMID 240818).
Where:
  4alpha-carboxy-4beta-methyl-5alpha-cholesta-8,24-dien-3beta-ol = 4beta-methylzymosterol-4alpha-carboxylic acid
PMID: 240818, 12668600, 8663358
Leads to: step 6

Step 6: 4alpha-carboxy-4beta-methyl-5alpha-cholesta-8,24-dien-3beta-ol + NAD(P)+ → 3-keto-4-methylzymosterol + CO2 + NAD(P)H
Reaction: 4alpha-carboxy-4beta-methyl-5alpha-cholesta-8,24-dien-3beta-ol + NAD(P)+ -> NAD(P)H + 3-keto-4-methylzymosterol + CO2
Takes place in: cytosol
Catalyst: H105e3 (NSDHL) (EC 1.1.1.170)
This decarboxylation reaction removes the first C4 methyl group. Mutations in the gene encoding this enzyme cause CHILD syndrome (congenital hemidysplasia with ichthyosiform nevus and limb defects) (PMID 10710235).
Where:
  3-keto-4-methylzymosterol = 3-dehydro-4-methylzymosterol
PMID: 10710235
Leads to: step 7

Step 7: 3-keto-4-methylzymosterol + NADPH + H+ → 4alpha-methyl-zymosterol + NADP+
Reaction: NADPH + 3-keto-4-methylzymosterol + H+ -> NADP+ + 4alpha-methyl-zymosterol
Takes place in: cytosol
Catalyst: 3-keto-steroid reductase (HSD17B7) [endoplasmic reticulum membrane] (EC 1.1.1.270)
A recombinant human GST-fusion protein was shown to convert the 3-ketosteroid substrate zymosterone, to zymosterol (PMID 12829805). In this reaction, the first C3 ketone intermediate is reduced to an alcohol.
PMID: 12829805
Leads to: step 8

Step 8: 4alpha-methyl-zymosterol + NAD(P)H + oxygen + H+ → 4alpha-hydroxymethyl-5alpha-cholesta-8,24-dien-3beta-ol + NAD(P)+ + H2O
Reaction: NAD(P)H + O2 + H+ + 4alpha-methyl-zymosterol -> H2O + 4alpha-hydroxymethyl-5alpha-cholesta-8,24-dien-3beta-ol + NAD(P)+
Takes place in: cytosol
Catalyst: C-4 methyl sterol oxidase (MSMO1) [plasma membrane]
This reaction involves formation of an alcohol intermediate from the second C4 methyl group. It has been shown for the enzyme from rat liver (PMID 240818).
Where:
  4alpha-hydroxymethyl-5alpha-cholesta-8,24-dien-3beta-ol = zymosterol intermediate 1a
PMID: 240818, 12668600, 8663358
Leads to: step 9

Step 9: 4alpha-hydroxymethyl-5alpha-cholesta-8,24-dien-3beta-ol + NAD(P)H + oxygen + H+ → 4alpha-formyl-5alpha-cholesta-8,24-dien-3beta-ol + NAD(P)+ + 2 H2O
Reaction: NAD(P)H + O2 + H+ + 4alpha-hydroxymethyl-5alpha-cholesta-8,24-dien-3beta-ol -> 2 H2O + NAD(P)+ + 4alpha-formyl-5alpha-cholesta-8,24-dien-3beta-ol
Takes place in: cytosol
Catalyst: C-4 methyl sterol oxidase (MSMO1) [plasma membrane]
This reaction involves conversion of the alcohol intermediate of the second C4 methyl group to an aldehyde intermediate. It has been shown for the enzyme from rat liver (PMID 240818).
Where:
  4alpha-formyl-5alpha-cholesta-8,24-dien-3beta-ol = zymosterol intermediate 1b
PMID: 240818, 12668600, 8663358
Leads to: step 10

Step 10: 4alpha-formyl-5alpha-cholesta-8,24-dien-3beta-ol + NAD(P)H + oxygen → 4alpha-carboxy-5alpha-cholesta-8,24-dien-3beta-ol + NAD(P)+ + H2O
Reaction: NAD(P)H + O2 + 4alpha-formyl-5alpha-cholesta-8,24-dien-3beta-ol -> 4alpha-carboxy-5alpha-cholesta-8,24-dien-3beta-ol + H2O + NAD(P)+
Takes place in: cytosol
Catalyst: C-4 methyl sterol oxidase (MSMO1) [plasma membrane]
This reaction involves conversion of the aldehyde intermediate of the second C4 methyl group to a carboxylate intermediate. It has been shown for the enzyme from rat liver (PMID 240818).
Where:
  4alpha-carboxy-5alpha-cholesta-8,24-dien-3beta-ol = 4-carboxyzymosterol(1-)
PMID: 240818, 12668600, 8663358
Leads to: step 11

Step 11: 4alpha-carboxy-5alpha-cholesta-8,24-dien-3beta-ol + NAD(P)+ → 5alpha-cholesta-8,24-dien-3-one + CO2 + NAD(P)H
Reaction: 4alpha-carboxy-5alpha-cholesta-8,24-dien-3beta-ol + NAD(P)+ -> NAD(P)H + 5alpha-cholesta-8,24-dien-3-one + CO2
Takes place in: cytosol
Catalyst: H105e3 (NSDHL) (EC 1.1.1.170)
This decarboxylation reaction removes the second C4 methyl group.
Where:
  5alpha-cholesta-8,24-dien-3-one = zymosterol intermediate 2
PMID: 10710235
Leads to: step 12

Step 12: 5alpha-cholesta-8,24-dien-3-one + NADPH + H+ → zymosterol + NADP+
Reaction: NADPH + 5alpha-cholesta-8,24-dien-3-one + H+ -> NADP+ + zymosterol
Takes place in: cytosol
Catalyst: 3-keto-steroid reductase (HSD17B7) [endoplasmic reticulum membrane] (EC 1.1.1.270)
In this reaction, the second C3 ketone intermediate is reduced to an alcohol.
PMID: 12829805

Members (6): CYP51A1, HSD17B7, LBR, MSMO1, NSDHL, TM7SF2